The C-type Natriuretic Peptide (CNP) Family (TC 1.C.46)

Transporter Classification Database family. Class 1: Channels/Pores; subclass 1.C: Pore-Forming Toxins (Proteins and Peptides).

C-type natriuretic peptides (CNPs) are widely distributed in the mammalian central nervous system, the brain, endothelial cells, kidney, and the GI tract. They are also synthesized by many other animals such as fish, frogs, snakes and the platypus. These secreted peptides may play a role in cytokine-associated disorders, septic shock and renal failure in mammals. The CNP from platypus (Ornithorhynchus anatinus) venom yields sustained tonic relaxation of rat uterus. Both human CNP-22 (HsCNP-22) and the highly similar platypus venom CNP-39 (OaCNP-39) form weakly cation-selective, voltage gated, large conductance channels in artificial bilayers. The HsCNP and OaCNP-39 channels exhibit inward rectification, with permeabilities to K+> Na+> Cs>> choline.

The CNP precursor proteins are large, i.e. >100 residue proteins which can be degraded to small peptides, the active channel-forming constituents being derived from the C-termini. For example, the human CNP (126aas) degrades to three peptides CNP-22, CNP-29 and CNP-53, all derived from the C-terminus of the precursor protein.

The transport reaction catalyzed by the oligomeric channels derived from CNP peptides is:

cations (in) cations (out)